Reactions recorded in ECMDB (Escherichia coli K-12 MG1655)

ADP + (6S)-6-beta-hydroxy-1,4,5,6-tetrahydronicotinamide-adenine dinucleotide => Adenosine monophosphate + Inorganic phosphate + NADH (PMID 22102590)
Reduced NO reductase rubredoxin + NAD => oxidized NO reductase rubredoxin + NADH (PMID 22102590)
NAD + an acetylprotein => Niacinamide + O-acetyl-ADP-ribose + a protein (PMID 22102590)
2'-deoxyribonucleoside triphosphate + thioredoxin disulfide + Water => ribonucleoside triphosphate + thioredoxin (PMID 22102590)
Ammonia + 2 Water + 6 Ferricytochrome c => Nitrite + 6 Ferrocytochrome c + 7 Hydrogen ion (PMID 22102590)
(S)-3-Hydroxytetradecanoyl-CoA <=> Water + (2E)-Tetradecenoyl-CoA (R04740; PMID 21988831)
Cytidine triphosphate + Water => Cytidine monophosphate + Pyrophosphate (PMID 22102590)
Nucleoside triphosphate + Water => nucleoside monophosphate + Pyrophosphate (PMID 22102590)
Guanosine diphosphate mannose + Water => Guanosine monophosphate + Alpha-D-mannose 1-phosphate (PMID 22102590)
3-Oxotetradecanoyl-CoA + Hydrogen ion + NADH <=> (S)-3-Hydroxytetradecanoyl-CoA + NAD (R04739; PMID 21988831)
Oxoglutaric acid + [dihydrolipoyllysine-residue succinyltransferase] lipoyllysine => [dihydrolipoyllysine-residue succinyltransferase] S-succinyldihydrolipoyllysine + Carbon dioxide (PMID 22102590)
(S)-3-Hydroxydodecanoyl-CoA <=> (2E)-Dodecenoyl-CoA + Water (R04170; PMID 21988831)
Succinyl-CoA + enzyme N(6)-(dihydrolipoyl)lysine => CoA + enzyme N(6)-(S-succinyldihydrolipoyl)lysine (PMID 22102590)
Pyruvic acid + [dihydrolipoyllysine-residue acetyltransferase] lipoyllysine => [dihydrolipoyllysine-residue acetyltransferase] S-acetyldihydrolipoyllysine + Carbon dioxide (PMID 22102590)
Acetyl-CoA + enzyme N(6)-(dihydrolipoyl)lysine => CoA + enzyme N(6)-(S-acetyldihydrolipoyl)lysine (PMID 22102590)
Carbamoylphosphate + Ornithine => Inorganic phosphate + Citrulline (PMID 22102590)
UDP-Glucose + Glucose 6-phosphate => Uridine 5'-diphosphate + Trehalose 6-phosphate (PMID 22102590)
Trehalose 6-phosphate + Water => Trehalose + Inorganic phosphate (PMID 22102590)
3-Oxododecanoyl-CoA + Hydrogen ion + NADH <=> (S)-3-Hydroxydodecanoyl-CoA + NAD (R04741; PMID 21988831)
L-Proline + NAD(P)(+) => L-D-1-Pyrroline-5-carboxylic acid + NAD(P)H (PMID 22102590)
Phosphatidylcholine + Water => 2-Acylglycerophosphocholine + a carboxylate (PMID 22102590)
Phosphatidylcholine + Water => 1-acylglycerophosphocholine + a carboxylate (PMID 22102590)
Phenylacetyl-CoA + NADPH + Oxygen => 2-(1,2-Epoxy-1,2-dihydrophenyl)acetyl-CoA + NADP + Water (PMID 22102590)
2-(1,2-Epoxy-1,2-dihydrophenyl)acetyl-CoA => 2-Oxepin-2(3H)-ylideneacetyl-CoA (PMID 22102590)
3-Hydroxybutyryl-CoA + NADP => Acetoacetyl-CoA + NADPH (PMID 22102590)
Succinyl-CoA + Acetyl-CoA => CoA + 3-Oxoadipyl-CoA (PMID 22102590)
2,3-dehydroadipyl-CoA + Acetyl-CoA => CoA + 3-Oxo-5,6-dehydrosuberyl-CoA (PMID 22102590)
(S)-Hydroxydecanoyl-CoA <=> (2E)-Decenoyl-CoA + Water (R04744; PMID 21988831)
Adenosine triphosphate + Benzeneacetic acid + CoA => Adenosine monophosphate + Pyrophosphate + Phenylacetyl-CoA (PMID 22102590)
2-Oxepin-2(3H)-ylideneacetyl-CoA + Water => 3-Oxo-5,6-dehydrosuberyl-CoA semialdehyde (PMID 22102590)
3-Oxo-5,6-dehydrosuberyl-CoA semialdehyde + NADP + Water => 3-Oxo-5,6-dehydrosuberyl-CoA + NADPH (PMID 22102590)
Chorismate + L-Glutamine => 4-Amino-4-deoxychorismate + L-Glutamate (PMID 22102590)
4-Amino-4-deoxychorismate => p-Aminobenzoic acid + Pyruvic acid (PMID 22102590)
5,10-Methylene-THF + a-Ketoisovaleric acid + Water => Tetrahydrofolic acid + 2-Dehydropantoate (PMID 22102590)
Adenosine triphosphate + (R)-Pantoate + beta-Alanine => Adenosine monophosphate + Pyrophosphate + (R)-pantothenate (PMID 22102590)
L-Aspartic acid => beta-Alanine + Carbon dioxide (PMID 22102590)
(R)-Pantoate + NADP => 2-Dehydropantoate + NADPH (PMID 22102590)
3-Oxodecanoyl-CoA + Hydrogen ion + NADH <=> (S)-Hydroxydecanoyl-CoA + NAD (PMID 21988831)
Putrescine + Oxoglutaric acid => L-Glutamate + 1-Pyrroline + Water (PMID 22102590)
Adenosine triphosphate + RNA(n) => Pyrophosphate + RNA(n+1) (PMID 22102590)
O-Phospho-4-hydroxy-L-threonine + NAD => 2-Amino-3-phosphonopropionic acid + Carbon dioxide + NADH (PMID 22102590)
4-Phospho-D-erythronate + NAD => 2-Oxo-3-hydroxy-4-phosphobutanoic acid + NADH (PMID 22102590)
Pyridoxamine 5'-phosphate + Water + Oxygen => Pyridoxal 5'-phosphate + Ammonia + Hydrogen peroxide (PMID 22102590)
1-Deoxy-D-xylulose 5-phosphate + 2-Amino-3-phosphonopropionic acid => Pyridoxine 5'-phosphate + Inorganic phosphate + 2 Water (PMID 22102590)
Adenosine triphosphate + Pyridoxal => ADP + Pyridoxal 5'-phosphate (PMID 22102590)
Adenosine triphosphate + L-Threo-2-pentulose <=> ADP + Hydrogen ion + L-Xylulose 5-phosphate (R01901; PMID 22102590, 21988831)
(S)-Hydroxyoctanoyl-CoA <=> Water + (2E)-Octenoyl-CoA (R04746; PMID 21988831)
S-adenosyl-L-methionine + dihydroflavodoxin + [formate C-acetyltransferase]-glycine => 5'-Deoxyadenosine + L-Methionine + flavodoxin semiquinone + [formate C-acetyltransferase]-glycin-2-yl radical (PMID 22102590)
Acetyl-CoA + Formic acid => CoA + Pyruvic acid (PMID 22102590)
Adenosine triphosphate + 3-Phospho-D-glycerate => ADP + 3-phospho-D-glyceroyl phosphate (PMID 22102590)
beta-D-Glucose 1-phosphate => beta-D-Glucose 6-phosphate (PMID 22102590)
Alpha-D-glucose 1-phosphate => Alpha-D-glucose 6-phosphate (PMID 22102590)
3-Oxooctanoyl-CoA + Hydrogen ion + NADH <=> (S)-Hydroxyoctanoyl-CoA + NAD (R04745; PMID 21988831)
Phosphatidylglycerophosphate + Water => phosphatidylglycerol + Inorganic phosphate (PMID 22102590)
1,2-diacyl-sn-glycerol 3-diphosphate + Water => 1,2-diacyl-sn-glycerol 3-phosphate + Inorganic phosphate (PMID 22102590)
A 1,2-diacylglycerol 3-phosphate + Water => a 1,2-diacyl-sn-glycerol + Inorganic phosphate (PMID 22102590)
Undecaprenyl diphosphate + Water => di-trans,octa-cis-undecaprenyl phosphate + Inorganic phosphate (PMID 22102590)
CDP-diacylglycerol + Glycerol 3-phosphate => Cytidine monophosphate + Phosphatidylglycerophosphate (PMID 22102590)
Prephenate => Phenylpyruvic acid + Water + Carbon dioxide (PMID 22102590)
Adenosine triphosphate + Water + phosphonate(Out) => ADP + Inorganic phosphate + phosphonate(In) (PMID 22102590)